DHCR7 (7-dehydrocholesterol reductase)
Signalling relations curated in SPIKE. Organism: Homo sapiens.

Interacts with: ACP6 (IP) [PMID 17353931]; NDN (Y2H) [PMID 17145710, 17353931]; ILK (Y2H) [PMID 17145710]; TOR1A (Y2H) [PMID 17145710, 17353931]; TNIK (Y2H) [PMID 17145710]; FADS1 (Y2H) [PMID 17145710, 17353931]